Szappanos2011_GeneticInteractionNetwork_YeastMetabolism (BioModels MODEL1107190000): Reactions with no subsystem
Organism: Saccharomyces cerevisiae
1 reaction.

reaction | equation | compartment | EC | gene rule | PMID
biomass_published | 1.1348 1 3 beta D Glucan [cytosol] + 0.4588 L Alanine [cytosol] + 0.046 AMP [cytosol] + 0.1607 L Arginine [cytosol] + 0.1017 L Asparagine [cytosol] + 0.2975 L Aspartate [cytosol] + 59.276 ATP [cytosol] + 1e-06 cAMP [cytosol] + 1e-06 Chitin monomer [cytosol] + 0.0447 CMP [cytosol] + 1e-06 CoA [cytosol] + 0.0066 L Cysteine [cytosol] + 0.0036 dAMP [cytosol] + 0.0024 dCMP [cytosol] + 0.0024 dGMP [cytosol] + 0.0036 dTMP [cytosol] + 0.0007 Ergosterol [cytosol] + 1e-06 FAD [cytosol] + 0.1054 L Glutamine [cytosol] + 0.3018 L Glutamate [cytosol] + 0.2904 Glycine [cytosol] + 0.5185 glycogen [cytosol] + 0.046 GMP [cytosol] + 1e-06 Reduced glutathione [cytosol] + 59.276 H2O [cytosol] + 0.0663 L Histidine [cytosol] + 0.1927 L Isoleucine [cytosol] + 0.2964 L Leucine [cytosol] + 0.2862 L Lysine [cytosol] + 0.8079 Mannan [cytosol] + 0.0507 L Methionine [cytosol] + 1e-06 NAD+ [cytosol] + 6e-06 Phosphatidate yeast specific [cytosol] + 6e-05 Phosphatidylcholine yeast specific [cytosol] + 4.5e-05 phosphatidylethanolamine yeast specific [cytosol] + 0.1339 L Phenylalanine [cytosol] + 1e-06 Protoheme [mitochondria] + 0.1647 L Proline [cytosol] + 1.7e-05 phosphatidylserine yeast specific [cytosol] + 5.3e-05 phosphatidyl 1D myo inositol yeast specific [cytosol] + 1e-06 Ubiquinone 6 [mitochondria] + 0.00099 Riboflavin [cytosol] + 0.1854 L Serine [cytosol] + 0.02 Sulfate [cytosol] + 1e-06 5 6 7 8 Tetrahydrofolate [cytosol] + 1e-06 Thiamin triphosphate [cytosol] + 0.1914 L Threonine [cytosol] + 0.0234 Trehalose [cytosol] + 6.6e-05 triglyceride yeast specific [cytosol] + 0.0284 L Tryptophan [cytosol] + 0.102 L Tyrosine [cytosol] + 0.0599 UMP [cytosol] + 0.2646 L Valine [cytosol] + 0.0015 zymosterol [cytosol] => 59.276 ADP [cytosol] + 58.7 H [cytosol] + 59.305 Phosphate [cytosol] | several | - | - | -